AMPD1 (Homo sapiens): relations recorded in PathBank
The pairs below are inferred automatically from reactions and complexes. Any citations are for those, not for the pair itself.

AMPD1 catalyses a step that follows the step catalysed by AARS1 [PMID 1429593, 7654687, 9857047, 16906134]; AARS2; ACSS1; ACSS2 [PMID 1400401, 1429593, 2345176, 9857047, 10843999, 12623130]; ASNS [PMID 1400401, 1429593, 2345176, 2564390, 2886907, 9857047]; ASRGL1; ASS1 [PMID 518841, 1429593, 6766737, 9857047, 17496144, 18263583 and 2 more]; CARS1 [PMID 1429593, 9857047, 11347887]; CTH; DARS1 [PMID 1429593, 8052601, 8078941, 8188258, 8449960, 9278442 and 5 more]; DCTD; EARS2; ENPP1 [PMID 1315502, 1400401, 1429593, 2345176, 8001561, 9857047]; EPRS1 [PMID 1429593, 1556743, 1988429, 2227938, 3290852, 8052601 and 9 more]; FARSA [PMID 1429593, 9857047, 11858721]; FARSB [PMID 1429593, 9857047, 11858721]; FTCD; GARS1 [PMID 1429593, 9857047, 12690580]; GNPDA1; HAL; HARS1 [PMID 1429593, 9857047, 11829477]; HARS2; IARS1 [PMID 1429593, 8052601, 8078941, 8188258, 8449960, 9278442 and 5 more]; KARS1 [PMID 1429593, 8052601, 8078941, 8188258, 8449960, 9278442 and 5 more]; LARS1 [PMID 1429593, 8052601, 8078941, 8188258, 8449960, 9278442 and 5 more].
AMPD1 catalyses a step that follows the step catalysed by MAOA; MARS1 [PMID 1429593, 8052601, 8078941, 8188258, 8449960, 9278442 and 5 more]; NADSYN1 [PMID 1400401, 1429593, 2345176, 9857047, 12547821]; NARS1 [PMID 1429593, 9421509, 9857047]; QARS1 [PMID 1429593, 8052601, 8078941, 8188258, 8449960, 9278442 and 5 more]; RARS1 [PMID 1429593, 8052601, 8078941, 8188258, 8449960, 9278442 and 5 more]; RARS2; SARS1 [PMID 1429593, 7540217, 8890909, 9431993, 9637248, 9857047]; SDS; SEPHS2 [PMID 1429593, 9857047, 15534230]; TARS1 [PMID 1429593, 7118399, 9857047]; TPK1 [PMID 1429593, 9857047, 11342111, 11342117, 11435118]; UPB1; VARS1 [PMID 1429593, 8428657, 9857047]; WARS1 [PMID 1373391, 1429593, 1761529, 9857047, 14660560]; WARS2; YARS1 [PMID 1429593, 9857047, 14671330, 16429158].
AMPD1 catalyses a step that precedes the step catalysed by AQP8; ASNS; ASRGL1; DARS1; ENPP1; EPRS1; FTCD; HAL; NARS1; SEPHS2; UPB1.